Relations of Homo sapiens D-mannopyranose 6-phosphate(2-) in HumanCyc, through Pathway Commons
The pairs below are inferred automatically from reactions and complexes. Any citations are for those, not for the pair itself.

D-mannopyranose 6-phosphate(2-) is produced from 2-O-(6-phospho-alpha-D-mannosyl)-D-glycerate.